Regulated entity: RUNX2/EP300
Type: complex
Organism: Homo sapiens
Identifier: SIGNOR-C211
Members: EP300, RUNX2

Curated causal relations that act on it:
EP300 (Histone acetyltransferase p300) is a component of RUNX2/EP300 (complex).
  Evidence (PMID 12697832; Rattus norvegicus, ROS-17/2.8 cell): More interestingly, the bone-specific transcriptionfactor Runx2/Cbfa1 is present in the immunoprecipitated material, strongly indicating that in osteoblastic cells expressing OC, p300 and Runx2/Cbfa1 are components of the same nuclear protein complex.

RUNX2 (Runt-related transcription factor 2) is a component of RUNX2/EP300 (complex).
  Evidence (PMID 12697832; Rattus norvegicus, ROS-17/2.8 cell): More interestingly, the bone-specific transcriptionfactor Runx2/Cbfa1 is present in the immunoprecipitated material, strongly indicating that in osteoblastic cells expressing OC, p300 and Runx2/Cbfa1 are components of the same nuclear protein complex.